KLK4 (kallikrein-related peptidase 4)
Signalling relations curated in SPIKE. Organism: Homo sapiens.

Member of: Kallikreins (family)
Upstream: AR activates (+) KLK4 by transcription regulation [Xi 2004, PMID 15059887]